Causal activity model. Organism: Homo sapiens.

1. cholesterol transfer activity, enabled by STAR [experimental: PMID 7892608]
   cholesterol (located in mitochondrial outer membrane) => cholesterol (located in mitochondrial inner membrane) [PMID 7761400]
   occurs in: mitochondrial outer membrane (part of adrenal gland) [PMID 12530629]
   part of: intracellular cholesterol transport (part of glucocorticoid biosynthetic process) [PMID 7892608]

Gene products: STAR

Model: Cholesterol transport between MOM & MIM by STAR adrenal gland (Human)